A compound

Reactions:
- 1,3-beta-D-Galactosyl-N-acetyl-D-glucosaminyl-1,3-beta-D-galactosyl-1,4-D-glucosylceramide + UDP-alpha-D-galactose <=> this compound + UDP (R04644)
- 1,3-beta-D-Galactosyl-N-acetyl-D-glucosaminyl-1,3-beta-D-galactosyl-1,4-D-glucosylceramide + UDP-N-acetyl-D-galactosamine <=> this compound + UDP (R04645)
- this compound + GDP-L-fucose <=> Type A glycolipid + GDP (R05106)

Name of this compound: Ceramidepentasaccharide
KEGG compound C06129

Comment:
- Generic compound in reaction hierarchy

Cross-references:
- PubChem: 8386
